Pathway: gluconeogenesis
Organism: Sphingopyxis alaskensis (strain DSM 13593 / LMG 18877 / RB2256) (Sphingomonas alaskensis)

Class: Carbohydrate biosynthesis

Member: Glucose-6-phosphate isomerase, gene pgi (Sala_1215), UniProt Q1GTU1, EC 5.3.1.9
  alpha-D-glucose 6-phosphate = beta-D-fructose 6-phosphate [RHEA:11816]
  Location: Cytoplasm
  Function: Catalyzes the reversible isomerization of glucose-6-phosphate to fructose-6-phosphate.
  Evidence for the pathway: by sequence model
